MNXR136762: Formylmethanofuran:(NAD) oxidoreductase

Reaction: NADH (MNXM10) + CO2 (MNXM13) + methanofuran (MNXM162764) = N-formylmethanofuran (MNXM726625) + NAD(+) (MNXM8) + H2O (WATER)
Mass and charge balanced.
Compounds:
- NADH (MNXM10; chebi:57945), C21H27N7O14P2, charge -2, SMILES NC(=O)C1=CN([C@@H]2O[C@H](COP(=O)([O-])OP(=O)([O-])OC[C@H]3O[C@@H](N4C=NC5=C4N=CN=C5N)[C@H](O)[C@@H]3O)[C@@H](O)[C@H]2O)C=CC1
- CO2 (MNXM13; chebi:16526), CO2, charge 0, SMILES O=C=O
- methanofuran (MNXM162764; chebi:58151), C34H40N4O15, charge -4, SMILES [NH3+]CC1=CC(COC2=CC=C(CCNC(=O)CC[C@H](NC(=O)CC[C@H](NC(=O)CC[C@H](C(=O)[O-])[C@@H](CCC(=O)[O-])C(=O)[O-])C(=O)[O-])C(=O)[O-])C=C2)=CO1
- N-formylmethanofuran (MNXM726625; chebi:57727), C35H39N4O16, charge -5, SMILES O=CNCC1=CC(COC2=CC=C(CCNC(=O)CC[C@H](NC(=O)CC[C@H](NC(=O)CC[C@H](C(=O)[O-])[C@@H](CCC(=O)[O-])C(=O)[O-])C(=O)[O-])C(=O)[O-])C=C2)=CO1
- NAD(+) (MNXM8; chebi:57540), C21H26N7O14P2, charge -1, SMILES NC(=O)C1=CC=C[N+]([C@@H]2O[C@H](COP(=O)([O-])OP(=O)([O-])OC[C@H]3O[C@@H](N4C=NC5=C4N=CN=C5N)[C@H](O)[C@@H]3O)[C@@H](O)[C@H]2O)=C1
- H2O (WATER; mnx:WATER), H2O, charge 0, SMILES [H]O[H]
EC numbers: 1.2.99.5 (Transferred entry: 1.2.7.12)

The same reaction in each source database:
- ModelSEED rxn11938 (Formylmethanofuran:(NAD) oxidoreductase): H2O + NAD + Formylmethanofuran = NADH + CO2 + Methanofuran
